Organism: Mus musculus
Source: miRTarBase
Content: experimentally tested microRNA to target interactions; genes are those of the organism named

Weak evidence from HITS-CLIP, PMID 23597149 (1):
Cd4

microRNA: mmu-miR-2139
